UNC80: pathway-derived functional interactions
Reactome functional interaction network. Organism: Homo sapiens.

UNC80 is functionally linked, without direction, to [same complex] NALCN, UNC79.